Type: synthetic organic, approved drug

Targets:
5-HT1A receptor [HTR1A] (agonist, full agonist; pKi 7.4; human; PMID 10193663)
5-HT1B receptor [HTR1B] (agonist, full agonist; pKi 8.0; human; PMID 10193663)
5-HT1D receptor [HTR1D] (agonist, full agonist, selective; pKi 8.9; human; PMID 10193663)
5-ht1e receptor [HTR1E] (agonist, full agonist; pKi 7.2; human; PMID 10193663)
5-HT1F receptor [HTR1F] (agonist, full agonist; pKi 8.0; human; PMID 10193663)

Ligand: eletriptan